Simplified diagram of the Hh pathway
Current Research on the Control Mechanisms of Cell Survival and Proliferation as Potential Interaction Sites with Pentacyclic Triterpenoids in Ovarian Cancer. Arkadiusz Orchel, et al. Int J Mol Sci. 2025 Dec;26(23). PMC12691802, F15

Simplified diagram of the Hh pathway. Hedgehog ligands binding relieves inhibition, enabling Smo activation and subsequent regulation of Gli transcription factors. Activated Gli proteins translocate to the nucleus and induce target gene expression controlling cell proliferation, differentiation, and survival. The arrow and line indicate a stimulating effect. The crossed line ending with perpendicular bar indicates the unblocking of inhibition

Possible Homo sapiens genes, matched automatically to the figure's text: SMO, GLI1, CCND1, CDK2, BCL2, MYC, GLI2
